# Serine/threonine-protein kinase Nek5 (gene NEK5, UniProt Q6P3R8, HMDBP08769, locus 13q14.3); also called Never in mitosis A-related kinase 5, NimA-related protein kinase 5

Organism: Homo sapiens
EC: 2.7.11.1
General function: Involved in protein kinase activity
Specific function: ATP + a protein = ADP + a phosphoprotein
Domains: Pkinase (PF00069)

## Associated metabolites
Magnesium; Adenosine triphosphate; ADP

## Gene Ontology
Function: catalytic activity; protein serine/threonine kinase activity; protein kinase activity; atp binding; adenyl ribonucleotide binding; adenyl nucleotide binding; purine nucleoside binding; nucleoside binding; kinase activity; transferase activity; binding; transferase activity, transferring phosphorus-containing groups
Process: metabolic process; protein amino acid phosphorylation; phosphorylation; phosphate metabolic process; phosphorus metabolic process; cellular metabolic process

## References
PMID 15489334, PMID 17287340, PMID 15057823, PMID 17344846